Pathway figure: cBioPortal pathway analysis tool showing the biological pathways enriched among the identified receptor tyrosine kinase alterations (FGFR1, MET, ERBB2, FLT3) in our HCC cohort
Paper: Unraveling Key Regulatory Pathways in Non-HCV-Induced Hepatocellular Carcinoma: Insights from Exclusively Mutated Genes and Prognostic Biomarkers. Mohamed Kamal Khalifa, et al. Asian Pac J Cancer Prev. 2025;26(12). PMC13245269, F1
Possible Homo sapiens genes, matched automatically to the figure's text: EGFR, ERBB2, PDGFRA, FGFR1, FGFR2, FGFR3, FGFR4, KIT, IGF1R, RET, ALK, FLT3, NTRK2, NF1, PTPN11, KRAS, HRAS, NRAS, BAS, ARAF, BRAF, RAF1, MAP2K2, RAC1, MAP2K1, ERBB3, SHC1, GAB1, PIK3R1, PLCG1, FRS2, GRB2, PIK3CA, BCL2L1

Caption: (A) cBioPortal pathway analysis tool showing the biological pathways enriched among the identified receptor tyrosine kinase alterations (FGFR1, MET, ERBB2, FLT3) in our HCC cohort. (B) protein-protein interaction network showing the activation of the MAPK/PI3K pathways mediated by GAB1 and GAB2
